Organism: Neisseria gonorrhoeae (strain ATCC 700825 / FA 1090)

Sub-pathway: L-arginine from L-ornithine and carbamoyl phosphate
Step 1 of 3: Ornithine carbamoyltransferase, gene argF (NGO_1232), UniProt Q5F7E6, EC 2.1.3.3
  carbamoyl phosphate + L-ornithine = L-citrulline + phosphate + H(+) [RHEA:19513]
  Location: Cytoplasm
  Function: Reversibly catalyzes the transfer of the carbamoyl group from carbamoyl phosphate (CP) to the N(epsilon) atom of ornithine (ORN) to produce L-citrulline.
  Evidence for the pathway: by sequence model
Step 2 of 3: Argininosuccinate synthase, gene argG (NGO_1961), UniProt Q5F5G5, EC 6.3.4.5
  L-citrulline + L-aspartate + ATP = 2-(N(omega)-L-arginino)succinate + AMP + diphosphate + H(+) [RHEA:10932]
  Location: Cytoplasm
  Evidence for the pathway: by sequence model
Step 3 of 3: Argininosuccinate lyase, gene argH (NGO_0219), UniProt Q5FA15, EC 4.3.2.1
  2-(N(omega)-L-arginino)succinate = fumarate + L-arginine [RHEA:24020]
  Location: Cytoplasm
  Evidence for the pathway: by sequence model

Sub-pathway: L-ornithine and N-acetyl-L-glutamate from L-glutamate and N(2)-acetyl-L-ornithine (cyclic)
Step 1 of 1: Arginine biosynthesis bifunctional protein ArgJ, gene argJ (NGO_1194), UniProt Q5F7I3, EC 2.3.1.35, 2.3.1.1
  N(2)-acetyl-L-ornithine + L-glutamate = N-acetyl-L-glutamate + L-ornithine [RHEA:15349]
  L-glutamate + acetyl-CoA = N-acetyl-L-glutamate + CoA + H(+) [RHEA:24292]
  Location: Cytoplasm
  Evidence for the pathway: by sequence model

Sub-pathway: N(2)-acetyl-L-ornithine from L-glutamate
Step 1 of 4: Arginine biosynthesis bifunctional protein ArgJ, gene argJ (NGO_1194), UniProt Q5F7I3, EC 2.3.1.35, 2.3.1.1
  N(2)-acetyl-L-ornithine + L-glutamate = N-acetyl-L-glutamate + L-ornithine [RHEA:15349]
  L-glutamate + acetyl-CoA = N-acetyl-L-glutamate + CoA + H(+) [RHEA:24292]
  Location: Cytoplasm
  Evidence for the pathway: by sequence model
Step 2 of 4: Acetylglutamate kinase, gene argB (NGO_0844), UniProt Q5F8D8, EC 2.7.2.8
  N-acetyl-L-glutamate + ATP = N-acetyl-L-glutamyl 5-phosphate + ADP [RHEA:14629]
  Location: Cytoplasm
  Evidence for the pathway: by sequence model
Step 3 of 4: N-acetyl-gamma-glutamyl-phosphate reductase, gene argC (NGO_0118), UniProt Q5FAA9, EC 1.2.1.38
  N-acetyl-L-glutamate 5-semialdehyde + phosphate + NADP(+) = N-acetyl-L-glutamyl 5-phosphate + NADPH + H(+) [RHEA:21588]
  Location: Cytoplasm
  Function: Catalyzes the NADPH-dependent reduction of N-acetyl-5-glutamyl phosphate to yield N-acetyl-L-glutamate 5-semialdehyde.
  Evidence for the pathway: by sequence model

Pathway: L-arginine biosynthesis (amino-acid biosynthesis) in Neisseria gonorrhoeae (strain ATCC 700825 / FA 1090).
